Relations of Homo sapiens FTH1P8 in Comparative Toxicogenomics Database, through Pathway Commons

FTH1P8 is affected by 2-hydroxyethyl methacrylate [PMID 30497689]; Arsenic [PMID 32525701]; chloropicrin [PMID 26352163]; methylparaben [PMID 31745603]; sodium arsenite [PMID 34032870]; temozolomide [PMID 31758290].